Relations of Homo sapiens RPS6KA2 in INOH, through Pathway Commons
These relations were computed from reaction records, so a cited paper may support only one of the underlying steps. Where INOH names a whole class, such as kinases, every member is listed, tested or not.

RPS6KA2 changes the state of AKT1 [PMID 13678960, 15996891, 16303314]; AKT2 [PMID 13678960, 15996891, 16303314]; AKT3 [PMID 13678960, 15996891, 16303314].
RPS6KA2 controls phosphorylation of AKT1 [PMID 15996891, 16303314]; AKT2 [PMID 15996891, 16303314]; AKT3 [PMID 15996891, 16303314].